Drug: Fenalamide (USAN)
KEGG drug D04138

[Properties]
  Formula: C19H30N2O3
  Exact mass: 334.2256
  Mol weight: 334.45

[Efficacy]
  Smooth muscle relaxant

[Cross-references]
  CAS: 4551-59-1
  PubChem: 47206085
  LigandBox: D04138
  NIKKAJI: J8.747E
